photosystem I P700 chlorophyll a apoprotein A1
KEGG ortholog K02689
Symbol: psaA
EC: 1.97.1.12

Reactions catalysed
  Reduced plastocyanin + Oxidized ferredoxin + hn <=> Oxidized plastocyanin + Reduced ferredoxin (R09542)

Pathways
  Photosynthesis (map00195)
  Metabolic pathways (map01100)

Modules
  Photosystem I (M00163)

Functional classification
  KEGG Orthology (KO) > Brite Hierarchies > Protein families: metabolism > Photosynthesis proteins
  Enzymes > 1. Oxidoreductases > 1.97  Other oxidoreductases > 1.97.1  Sole sub-subclass for oxidoreductases that do not belong in the other subclasses > 1.97.1.12  photosystem I
  Photosynthesis proteins > Photosystem and electron transport system > Photosystem I (P700 chlorophyll a) [OT] > Main subunits

Genes in model organisms
  Arabidopsis thaliana (thale cress): psaA
  Oryza sativa japonica (Japanese rice): psaA
  Synechocystis sp. PCC 6803: psaA

References
  Smart LB and McIntosh L. Expression of photosynthesis genes in the cyanobacterium Synechocystis sp. PCC 6803: psaA-psaB and psbA transcripts accumulate in dark-grown cells. Plant Mol Biol 17:959-71 (1991) PMID:1932686
  Chitnis PR. PHOTOSYSTEM I: Function and Physiology. Annu Rev Plant Physiol Plant Mol Biol 52:593-626 (2001) doi:10.1146/annurev.arplant.52.1.593
